Enzyme: zyg-1
Species: Caenorhabditis elegans
Database: iPTMnet
Note: the organism is that of the substrates

Substrates (phosphorylation sites) (1):
- sas-6 (Spindle assembly abnormal protein 6): S123 (RLIMS-P); PMID 20059959
